MNXR162689: Sphingomyelin phosphodiesterase 3,neutral membrane(neutral sphingomyelinaseII)

Reaction: N-(tetracosanoyl)-sphing-4-enine (MNXM1092734) + phosphocholine (MNXM229) = N-(tetracosanoyl)-sphing-4-enine-1-phosphocholine (MNXM1094130) + H2O (WATER)
Not balanced or not checked.

The same reaction in each source database:
- BiGG SMPD3pfg_18_1_24_0 (Sphingomyelin phosphodiesterase 3,neutral membrane(neutral sphingomyelinaseII)): H+ + Choline phosphate C5H13NO4P + N-(tetracosanoyl)-sphing-4-enine = H2O H2O + N-(tetracosanoyl)-sphing-4-enine-1-phosphocholine
